Caption: Integrative model for involvement of ME1 and the other cytosolic NADP-reducing enzymes in the initiation and progression of cancer. The model posits that ME1, IDH1, and pentose phosphate pathway function collaboratively within a network to maintain required levels of NADPH. In pre-cancerous and tumor cells, one or more of these enzymes/pathways becomes over-expressed, or augmented in activity, thereby favoring increased steady state levels of NADPH. This elevation in NADPH promotes NOX/DUOX signaling leading to increased oxidative stress and DNA damage, and increased glutathione and thioredoxin recycling; these latter pathways protect tumor cells from the apoptosis-inducing effects of increased oxidative stress. The NADPH-dependent pathways favor proliferation, DNA damage, epithelial-mesenchymal transition (EMT), cell migration and metastasis, anti-senescence and anti-apoptosis. We further posit that hyperinsulinemia drives a) the increased expression of ME1 favoring increased activity of the pyruvate-malate cycle and thereby, leading to increased synthesis of fatty acids and cholesterol in support of biosynthesis, proliferation and anti-apoptosis (), and b) the increased activity of NOX/DUOX members. The collective actions contribute to a heightened genotoxic and proliferative state, ultimately contributing to tumor genesis.
Paper: Malic Enzyme 1 (ME1) in the Biology of Cancer: It’s not Just Intermediary Metabolism. Frank A. Simmen, et al. J Mol Endocrinol. ;65(4):R77-R90. PMC7577320, F3
Pathway figure: Malic Enzyme 1 (ME1) in the Biology of Cancer: It’s not Just Intermediary Metabolism
